A KEGG ortholog group

Functional classification
* KEGG Orthology (KO) > Brite Hierarchies > Protein families: genetic information processing > Chromosome and associated proteins
* Chromosome and associated proteins > Prokaryotic type > Chromosome partitioning proteins > MukBEF complex

This ortholog is chromosome partition protein MukE.
KEGG ortholog K03804
Symbol: mukE

Genes in model organisms
* Escherichia coli K-12 MG1655: mukE

Cross-references
* COG: COG3095

References
* Dame RT. The role of nucleoid-associated proteins in the organization and compaction of bacterial chromatin. Mol Microbiol 56:858-70 (2005) PMID:15853876
